Estradiol
Carassius auratus, Comparative Toxicogenomics Database, MeSH D004958

Estradiol results in increased expression of mRNA:
- CYP19A1B, VTG1 (PMID 23434491)
- ESR1 (PMID 22425873)

Estradiol results in decreased expression of mRNA:
- AHR2, CYP1A (PMID 22425873)

Estradiol results in increased expression of protein:
- ER (PMID 24487124)
- VTG1 (PMID 23434491)

Estradiol affects the activity of protein:
- ACP5 (PMID 12927593)

Estradiol results in increased activity of protein:
- ESR1 (PMID 18980245)

Estradiol affects the expression of mRNA:
- ESR2 (PMID 22425873)

Interactions in context:
- Estradiol affects the reaction [Benzo(a)pyrene results in increased expression of AHR2 mRNA] (PMID 22425873)
- Ketoconazole inhibits the reaction [Estradiol results in increased expression of CYP19A1B mRNA] (PMID 23434491, 26825522)
- [Estradiol co-treated with 3,4,3',4'-tetrachlorobiphenyl] results in decreased expression of CYP1A protein (PMID 24487124)
- Estradiol inhibits the reaction [Benzo(a)pyrene results in increased expression of CYP1A mRNA] (PMID 22425873)
- Benzo(a)pyrene affects the reaction [Estradiol results in increased expression of ESR1 mRNA] (PMID 22425873)
- Benzo(a)pyrene inhibits the reaction [Estradiol results in increased expression of ESR1 mRNA] (PMID 26825522)
- Ketoconazole promotes the reaction [Estradiol results in increased expression of ESR1 mRNA] (PMID 23434491)
- malachite green inhibits the reaction [Estradiol results in increased activity of ESR1 protein] (PMID 18980245)
- Benzo(a)pyrene affects the reaction [Estradiol affects the expression of ESR2 mRNA] (PMID 22425873)
- Benzo(a)pyrene inhibits the reaction [Estradiol results in increased expression of VTG1 mRNA] (PMID 26825522)
- Benzo(a)pyrene inhibits the reaction [Estradiol results in increased expression of VTG1 protein] (PMID 26825522)
- Ketoconazole promotes the reaction [Estradiol results in increased expression of VTG1 mRNA] (PMID 23434491, 26825522)
- Ketoconazole promotes the reaction [Estradiol results in increased expression of VTG1 protein] (PMID 23434491, 26825522)

Effects on cell and tissue processes:
- Benzo(a)pyrene inhibits the reaction [Estradiol results in increased response to estradiol], in Liver (PMID 26825522)
- Estradiol results in increased response to estradiol, in Liver (PMID 26825522)
- Ketoconazole promotes the reaction [Estradiol results in increased response to estradiol], in Liver (PMID 26825522)
